MNXR177304: RXN-8741.c

Reaction: nitrite (MNXM107) + benzene-1,2,4-triol (MNXM722) = 4-nitrocatechol (MNXM1982) + H2O (WATER)
Mass and charge balanced.
Compounds:
- nitrite (MNXM107; chebi:16301), NO2, charge -1, SMILES O=N[O-]
- benzene-1,2,4-triol (MNXM722; chebi:16971), C6H6O3, charge 0, SMILES OC1=CC=C(O)C(O)=C1
- 4-nitrocatechol (MNXM1982; chebi:57730), C6H4NO4, charge -1, SMILES O=[N+]([O-])C1=CC=C([O-])C(O)=C1
- H2O (WATER; mnx:WATER), H2O, charge 0, SMILES [H]O[H]

The same reaction in each source database:
- ModelSEED rxn25119 (RXN-8741.c): H2O + 4-Nitrocatechol = Nitrite + Hydroxyquinol
